Protein pupylation in Streptosporangium roseum (strain ATCC 12428 / DSM 43021 / JCM 3005 / KCTC 9067 / NCIMB 10171 / NRRL 2505 / NI 9100)

Class: Protein modification

Member: Pup--protein ligase, gene pafA (Sros_5868), UniProt D2ATU8, EC 6.3.1.19
  ATP + [prokaryotic ubiquitin-like protein]-L-glutamate + [protein]-L-lysine = ADP + phosphate + N(6)-([prokaryotic ubiquitin-like protein]-gamma-L-glutamyl)-[protein]-L-lysine.
  Function: Catalyzes the covalent attachment of the prokaryotic ubiquitin-like protein modifier Pup to the proteasomal substrate proteins, thereby targeting them for proteasomal degradation. This tagging system is termed pupylation. The ligation reaction involves the side-chain carboxylate of the C-terminal glutamate of Pup and the side-chain amino group of a substrate lysine.
  Evidence for the pathway: by sequence model
